Organism: Pseudomonas savastanoi pv. phaseolicola (strain 1448A / Race 6) (Pseudomonas syringae pv. phaseolicola (strain 1448A / Race 6))

Sub-pathway: 7,8-dihydroneopterin triphosphate from GTP
Step 1 of 1: GTP cyclohydrolase FolE2, gene folE2 (PSPPH_2920), UniProt Q48HN1, EC 3.5.4.16
  GTP + H2O = 7,8-dihydroneopterin 3'-triphosphate + formate + H(+) [RHEA:17473]
  Evidence for the pathway: by sequence model

Pathway: 7,8-dihydroneopterin triphosphate biosynthesis (cofactor biosynthesis) in Pseudomonas savastanoi pv. phaseolicola (strain 1448A / Race 6) (Pseudomonas syringae pv. phaseolicola (strain 1448A / Race 6)).
